Working model for HCMV-induced SOCS3 upregulation in NPCs
Human cytomegalovirus pUL97 upregulates SOCS3 expression via transcription factor RFX7 in neural progenitor cells. Xian-Zhang Wang, et al. PLoS Pathog. 2023 Feb;19(2):e1011166. PMC9942973, F9

HCMV-encoded pUL97 activates RFX7 by phosphorylation in infected NPCs. The activated RFX7 upregulates SOCS3 transcription through its promoter. Elevated SOCS3 expression suppresses the IL6-JAK-STAT pathway. This blockage disrupts NPC’s response to extracellular neurodevelopment cues and consequently results in impaired self-renewal, proliferation, and migration of NPCs.

Possible Homo sapiens genes, matched automatically to the figure's text: SOCS3, RFX7, LIF
Possible Mus musculus genes, matched automatically to the figure's text: Socs3, Rfx7, Lif
